The Putative Holin-like Toxin (Hol-Tox) Family (TC 1.E.42)
==========================================================

Transporter Classification Database family. Class 1: Channels/Pores; subclass 1.E: Holins. 7 transport systems.

1.E.42.1.1  Holin-like antibacterial protein of 34aas and 1 TMS. Antibacterial and holin activities have been demonstrated (Rajesh et al. 2011).
Example: Antibacterial protein of unknown source (B5M446) [Uncultured organism]
Protein: B5M446 - Antibacterial protein - uncultured organism - 1 TMS

1.E.42.1.2  Putative holin-like toxin of 34aas and 1 TMS
Example: Holin-like toxin of Leuconostoc carnosum (K0DCD3) [Firmicutes]
Protein: K0DCD3 - Holin-like toxin - Leuconostoc carnosum (strain JB16) - 1 TMS

1.E.42.1.3  Predicted holin-like toxin of 45aas and 1 TMSs
Example: Holin-like toxin of Lactobacillus casei (Q03BM3) [Firmicutes]
Protein: Q03BM3 - Predicted holin-like toxin - Lactobacillus casei (strain ATCC 334) - 1 TMS

1.E.42.1.4  Uncharacterized protein of 34aas and 1 TMS
Example: Putative protein of Scardovia inopinata (D6KVW0) [Actinobacteria]
Protein: D6KVW0 - Putative uncharacterized protein - Scardovia inopinata F0304 - 1 TMS

1.E.42.1.5  Putative holin of 80 aas and 1 C-terminal TMS.
Example: Holin of Enterococcus faecalis
Substrates: protein polypeptide chain
Protein: EEI55850 - EEI55850.1 hypothetical protein HMPREF0346_3157 - Enterococcus faecalis EnGen0297 - 1 TMS

1.E.42.1.6  Putative holin of 48 aas and 1 C-terminal TMS
Example: Holin of Abiotrophia defectiva
Protein: ESK64892 - ESK64892.1 hypothetical protein GCWU000182_01825 - Abiotrophia defectiva ATCC 49176 - 1 TMS

1.E.42.1.7  Holin-like toxin of 49 aas and 1 TMS.
Example: Holin of Staphylococcus pseudintermedius
Substrates: protein
Protein: QDX55601.1 - putative holin-like toxin - Staphylococcus pseudintermedius - 1 TMS